Curated chemical-gene interactions, Comparative Toxicogenomics Database (part 24 of 110)
Organism: Homo sapiens

- [NOG protein co-treated with Phenylmercuric Acetate co-treated with the compound co-treated with 4-(5-benzo(1,3)dioxol-5-yl-4-pyridin-2-yl-1H-imidazol-2-yl)benzamide] results in decreased expression of DDX25 mRNA (PMID 27188386)
- [NOG protein co-treated with Valproic Acid co-treated with the compound co-treated with 4-(5-benzo(1,3)dioxol-5-yl-4-pyridin-2-yl-1H-imidazol-2-yl)benzamide] results in decreased expression of DDX25 mRNA (PMID 27188386)
- [NOG protein co-treated with trichostatin A co-treated with the compound co-treated with 4-(5-benzo(1,3)dioxol-5-yl-4-pyridin-2-yl-1H-imidazol-2-yl)benzamide] results in decreased expression of DDX39B mRNA (PMID 27188386)
- [NOG protein co-treated with trichostatin A co-treated with the compound co-treated with 4-(5-benzo(1,3)dioxol-5-yl-4-pyridin-2-yl-1H-imidazol-2-yl)benzamide] results in decreased expression of DDX3X mRNA (PMID 27188386)
- [NOG protein co-treated with Phenylmercuric Acetate co-treated with the compound co-treated with 4-(5-benzo(1,3)dioxol-5-yl-4-pyridin-2-yl-1H-imidazol-2-yl)benzamide] results in decreased expression of DDX5 mRNA (PMID 27188386)
- [NOG protein co-treated with Valproic Acid co-treated with the compound co-treated with 4-(5-benzo(1,3)dioxol-5-yl-4-pyridin-2-yl-1H-imidazol-2-yl)benzamide] results in decreased expression of DDX5 mRNA (PMID 27188386)
- [NOG protein co-treated with trichostatin A co-treated with the compound co-treated with 4-(5-benzo(1,3)dioxol-5-yl-4-pyridin-2-yl-1H-imidazol-2-yl)benzamide] results in decreased expression of DDX6 mRNA (PMID 27188386)
- [NOG protein co-treated with Phenylmercuric Acetate co-treated with the compound co-treated with 4-(5-benzo(1,3)dioxol-5-yl-4-pyridin-2-yl-1H-imidazol-2-yl)benzamide] results in decreased expression of DDX60 mRNA (PMID 27188386)
- [NOG protein co-treated with trichostatin A co-treated with the compound co-treated with 4-(5-benzo(1,3)dioxol-5-yl-4-pyridin-2-yl-1H-imidazol-2-yl)benzamide] results in increased expression of DECR1 mRNA (PMID 27188386)
- [NOG protein co-treated with Valproic Acid co-treated with the compound co-treated with 4-(5-benzo(1,3)dioxol-5-yl-4-pyridin-2-yl-1H-imidazol-2-yl)benzamide] results in increased expression of DECR1 mRNA (PMID 27188386)
- [NOG protein co-treated with entinostat co-treated with the compound co-treated with 4-(5-benzo(1,3)dioxol-5-yl-4-pyridin-2-yl-1H-imidazol-2-yl)benzamide] results in increased expression of DEF6 mRNA (PMID 27188386)
- [NOG protein co-treated with Valproic Acid co-treated with the compound co-treated with 4-(5-benzo(1,3)dioxol-5-yl-4-pyridin-2-yl-1H-imidazol-2-yl)benzamide] results in increased expression of DEF6 mRNA (PMID 27188386)
- [NOG protein co-treated with Valproic Acid co-treated with the compound co-treated with 4-(5-benzo(1,3)dioxol-5-yl-4-pyridin-2-yl-1H-imidazol-2-yl)benzamide] results in decreased expression of DELE1 mRNA (PMID 27188386)
- [NOG protein co-treated with Phenylmercuric Acetate co-treated with the compound co-treated with 4-(5-benzo(1,3)dioxol-5-yl-4-pyridin-2-yl-1H-imidazol-2-yl)benzamide] results in decreased expression of DENND11 mRNA (PMID 27188386)
- [NOG protein co-treated with trichostatin A co-treated with the compound co-treated with 4-(5-benzo(1,3)dioxol-5-yl-4-pyridin-2-yl-1H-imidazol-2-yl)benzamide] results in decreased expression of DENND11 mRNA (PMID 27188386)
- [NOG protein co-treated with Valproic Acid co-treated with the compound co-treated with 4-(5-benzo(1,3)dioxol-5-yl-4-pyridin-2-yl-1H-imidazol-2-yl)benzamide] results in decreased expression of DENND11 mRNA (PMID 27188386)
- [NOG protein co-treated with belinostat co-treated with the compound co-treated with 4-(5-benzo(1,3)dioxol-5-yl-4-pyridin-2-yl-1H-imidazol-2-yl)benzamide] results in decreased expression of DENND1A mRNA (PMID 27188386)
- [NOG protein co-treated with entinostat co-treated with the compound co-treated with 4-(5-benzo(1,3)dioxol-5-yl-4-pyridin-2-yl-1H-imidazol-2-yl)benzamide] results in decreased expression of DENND1A mRNA (PMID 27188386)
- [NOG protein co-treated with Panobinostat co-treated with the compound co-treated with 4-(5-benzo(1,3)dioxol-5-yl-4-pyridin-2-yl-1H-imidazol-2-yl)benzamide] results in decreased expression of DENND1A mRNA (PMID 27188386)
- [NOG protein co-treated with Phenylmercuric Acetate co-treated with the compound co-treated with 4-(5-benzo(1,3)dioxol-5-yl-4-pyridin-2-yl-1H-imidazol-2-yl)benzamide] results in decreased expression of DENND1A mRNA (PMID 27188386)
- [NOG protein co-treated with trichostatin A co-treated with the compound co-treated with 4-(5-benzo(1,3)dioxol-5-yl-4-pyridin-2-yl-1H-imidazol-2-yl)benzamide] results in decreased expression of DENND1A mRNA (PMID 27188386)
- [NOG protein co-treated with Valproic Acid co-treated with the compound co-treated with 4-(5-benzo(1,3)dioxol-5-yl-4-pyridin-2-yl-1H-imidazol-2-yl)benzamide] results in decreased expression of DENND1A mRNA (PMID 27188386)
- [NOG protein co-treated with Vorinostat co-treated with the compound co-treated with 4-(5-benzo(1,3)dioxol-5-yl-4-pyridin-2-yl-1H-imidazol-2-yl)benzamide] results in decreased expression of DENND1A mRNA (PMID 27188386)
- [NOG protein co-treated with entinostat co-treated with the compound co-treated with 4-(5-benzo(1,3)dioxol-5-yl-4-pyridin-2-yl-1H-imidazol-2-yl)benzamide] results in decreased expression of DENND1B mRNA (PMID 27188386)
- [NOG protein co-treated with mercuric bromide co-treated with the compound co-treated with 4-(5-benzo(1,3)dioxol-5-yl-4-pyridin-2-yl-1H-imidazol-2-yl)benzamide] results in decreased expression of DENND1B mRNA (PMID 27188386)
- [NOG protein co-treated with methylmercuric chloride co-treated with the compound co-treated with 4-(5-benzo(1,3)dioxol-5-yl-4-pyridin-2-yl-1H-imidazol-2-yl)benzamide] results in decreased expression of DENND1B mRNA (PMID 27188386)
- [NOG protein co-treated with Panobinostat co-treated with the compound co-treated with 4-(5-benzo(1,3)dioxol-5-yl-4-pyridin-2-yl-1H-imidazol-2-yl)benzamide] results in decreased expression of DENND1B mRNA (PMID 27188386)
- [NOG protein co-treated with p-Chloromercuribenzoic Acid co-treated with the compound co-treated with 4-(5-benzo(1,3)dioxol-5-yl-4-pyridin-2-yl-1H-imidazol-2-yl)benzamide] results in decreased expression of DENND1B mRNA (PMID 27188386)
- [NOG protein co-treated with Phenylmercuric Acetate co-treated with the compound co-treated with 4-(5-benzo(1,3)dioxol-5-yl-4-pyridin-2-yl-1H-imidazol-2-yl)benzamide] results in decreased expression of DENND1B mRNA (PMID 27188386)
- [NOG protein co-treated with trichostatin A co-treated with the compound co-treated with 4-(5-benzo(1,3)dioxol-5-yl-4-pyridin-2-yl-1H-imidazol-2-yl)benzamide] results in decreased expression of DENND1B mRNA (PMID 27188386)
- [NOG protein co-treated with Valproic Acid co-treated with the compound co-treated with 4-(5-benzo(1,3)dioxol-5-yl-4-pyridin-2-yl-1H-imidazol-2-yl)benzamide] results in decreased expression of DENND1B mRNA (PMID 27188386)
- [NOG protein co-treated with entinostat co-treated with the compound co-treated with 4-(5-benzo(1,3)dioxol-5-yl-4-pyridin-2-yl-1H-imidazol-2-yl)benzamide] results in decreased expression of DENND2A mRNA (PMID 27188386)
- [NOG protein co-treated with Panobinostat co-treated with the compound co-treated with 4-(5-benzo(1,3)dioxol-5-yl-4-pyridin-2-yl-1H-imidazol-2-yl)benzamide] results in decreased expression of DENND2A mRNA (PMID 27188386)
- [NOG protein co-treated with trichostatin A co-treated with the compound co-treated with 4-(5-benzo(1,3)dioxol-5-yl-4-pyridin-2-yl-1H-imidazol-2-yl)benzamide] results in decreased expression of DENND2A mRNA (PMID 27188386)
- [NOG protein co-treated with Valproic Acid co-treated with the compound co-treated with 4-(5-benzo(1,3)dioxol-5-yl-4-pyridin-2-yl-1H-imidazol-2-yl)benzamide] results in decreased expression of DENND2A mRNA (PMID 27188386)
- [NOG protein co-treated with entinostat co-treated with the compound co-treated with 4-(5-benzo(1,3)dioxol-5-yl-4-pyridin-2-yl-1H-imidazol-2-yl)benzamide] results in increased expression of DENND2C mRNA (PMID 27188386)
- [NOG protein co-treated with p-Chloromercuribenzoic Acid co-treated with the compound co-treated with 4-(5-benzo(1,3)dioxol-5-yl-4-pyridin-2-yl-1H-imidazol-2-yl)benzamide] results in increased expression of DENND2C mRNA (PMID 27188386)
- [NOG protein co-treated with Phenylmercuric Acetate co-treated with the compound co-treated with 4-(5-benzo(1,3)dioxol-5-yl-4-pyridin-2-yl-1H-imidazol-2-yl)benzamide] results in increased expression of DENND2C mRNA (PMID 27188386)
- [NOG protein co-treated with Valproic Acid co-treated with the compound co-treated with 4-(5-benzo(1,3)dioxol-5-yl-4-pyridin-2-yl-1H-imidazol-2-yl)benzamide] results in increased expression of DENND2C mRNA (PMID 27188386)
- [NOG protein co-treated with Panobinostat co-treated with the compound co-treated with 4-(5-benzo(1,3)dioxol-5-yl-4-pyridin-2-yl-1H-imidazol-2-yl)benzamide] results in increased expression of DENND4A mRNA (PMID 27188386)
- [NOG protein co-treated with Phenylmercuric Acetate co-treated with the compound co-treated with 4-(5-benzo(1,3)dioxol-5-yl-4-pyridin-2-yl-1H-imidazol-2-yl)benzamide] results in increased expression of DENND4A mRNA (PMID 27188386)
- [NOG protein co-treated with Valproic Acid co-treated with the compound co-treated with 4-(5-benzo(1,3)dioxol-5-yl-4-pyridin-2-yl-1H-imidazol-2-yl)benzamide] results in increased expression of DENND4A mRNA (PMID 27188386)
- [NOG protein co-treated with Vorinostat co-treated with the compound co-treated with 4-(5-benzo(1,3)dioxol-5-yl-4-pyridin-2-yl-1H-imidazol-2-yl)benzamide] results in increased expression of DENND4C mRNA (PMID 27188386)
- [NOG protein co-treated with Valproic Acid co-treated with the compound co-treated with 4-(5-benzo(1,3)dioxol-5-yl-4-pyridin-2-yl-1H-imidazol-2-yl)benzamide] results in decreased expression of DENND5A mRNA (PMID 27188386)
- [NOG protein co-treated with trichostatin A co-treated with the compound co-treated with 4-(5-benzo(1,3)dioxol-5-yl-4-pyridin-2-yl-1H-imidazol-2-yl)benzamide] results in decreased expression of DEPDC1 mRNA (PMID 27188386)
- [NOG protein co-treated with Phenylmercuric Acetate co-treated with the compound co-treated with 4-(5-benzo(1,3)dioxol-5-yl-4-pyridin-2-yl-1H-imidazol-2-yl)benzamide] results in decreased expression of DEPDC4 mRNA (PMID 27188386)
- [NOG protein co-treated with Valproic Acid co-treated with the compound co-treated with 4-(5-benzo(1,3)dioxol-5-yl-4-pyridin-2-yl-1H-imidazol-2-yl)benzamide] results in decreased expression of DEPDC4 mRNA (PMID 27188386)
- [NOG protein co-treated with belinostat co-treated with the compound co-treated with 4-(5-benzo(1,3)dioxol-5-yl-4-pyridin-2-yl-1H-imidazol-2-yl)benzamide] results in increased expression of DEPDC7 mRNA (PMID 27188386)
- [NOG protein co-treated with entinostat co-treated with the compound co-treated with 4-(5-benzo(1,3)dioxol-5-yl-4-pyridin-2-yl-1H-imidazol-2-yl)benzamide] results in increased expression of DEPDC7 mRNA (PMID 27188386)
- [NOG protein co-treated with Panobinostat co-treated with the compound co-treated with 4-(5-benzo(1,3)dioxol-5-yl-4-pyridin-2-yl-1H-imidazol-2-yl)benzamide] results in increased expression of DEPDC7 mRNA (PMID 27188386)
- [NOG protein co-treated with trichostatin A co-treated with the compound co-treated with 4-(5-benzo(1,3)dioxol-5-yl-4-pyridin-2-yl-1H-imidazol-2-yl)benzamide] results in increased expression of DEPDC7 mRNA (PMID 27188386)
- [NOG protein co-treated with Valproic Acid co-treated with the compound co-treated with 4-(5-benzo(1,3)dioxol-5-yl-4-pyridin-2-yl-1H-imidazol-2-yl)benzamide] results in increased expression of DEPDC7 mRNA (PMID 27188386)
- [NOG protein co-treated with Vorinostat co-treated with the compound co-treated with 4-(5-benzo(1,3)dioxol-5-yl-4-pyridin-2-yl-1H-imidazol-2-yl)benzamide] results in increased expression of DEPDC7 mRNA (PMID 27188386)
- [NOG protein co-treated with Phenylmercuric Acetate co-treated with the compound co-treated with 4-(5-benzo(1,3)dioxol-5-yl-4-pyridin-2-yl-1H-imidazol-2-yl)benzamide] results in increased expression of DEPP1 mRNA (PMID 27188386)
- [NOG protein co-treated with belinostat co-treated with the compound co-treated with 4-(5-benzo(1,3)dioxol-5-yl-4-pyridin-2-yl-1H-imidazol-2-yl)benzamide] results in increased expression of DEPTOR mRNA (PMID 27188386)
- [NOG protein co-treated with entinostat co-treated with the compound co-treated with 4-(5-benzo(1,3)dioxol-5-yl-4-pyridin-2-yl-1H-imidazol-2-yl)benzamide] results in increased expression of DEPTOR mRNA (PMID 27188386)
- [NOG protein co-treated with Panobinostat co-treated with the compound co-treated with 4-(5-benzo(1,3)dioxol-5-yl-4-pyridin-2-yl-1H-imidazol-2-yl)benzamide] results in increased expression of DEPTOR mRNA (PMID 27188386)
- [NOG protein co-treated with Valproic Acid co-treated with the compound co-treated with 4-(5-benzo(1,3)dioxol-5-yl-4-pyridin-2-yl-1H-imidazol-2-yl)benzamide] results in increased expression of DEPTOR mRNA (PMID 27188386)
- [NOG protein co-treated with Vorinostat co-treated with the compound co-treated with 4-(5-benzo(1,3)dioxol-5-yl-4-pyridin-2-yl-1H-imidazol-2-yl)benzamide] results in increased expression of DEPTOR mRNA (PMID 27188386)
- [NOG protein co-treated with Valproic Acid co-treated with the compound co-treated with 4-(5-benzo(1,3)dioxol-5-yl-4-pyridin-2-yl-1H-imidazol-2-yl)benzamide] results in decreased expression of DERL2 mRNA (PMID 27188386)
- [NOG protein co-treated with trichostatin A co-treated with the compound co-treated with 4-(5-benzo(1,3)dioxol-5-yl-4-pyridin-2-yl-1H-imidazol-2-yl)benzamide] results in decreased expression of DESI2 mRNA (PMID 27188386)
- [NOG protein co-treated with Vorinostat co-treated with the compound co-treated with 4-(5-benzo(1,3)dioxol-5-yl-4-pyridin-2-yl-1H-imidazol-2-yl)benzamide] results in decreased expression of DESI2 mRNA (PMID 27188386)
- [NOG protein co-treated with Phenylmercuric Acetate co-treated with the compound co-treated with 4-(5-benzo(1,3)dioxol-5-yl-4-pyridin-2-yl-1H-imidazol-2-yl)benzamide] results in increased expression of DFFA mRNA (PMID 27188386)
- [NOG protein co-treated with Valproic Acid co-treated with the compound co-treated with 4-(5-benzo(1,3)dioxol-5-yl-4-pyridin-2-yl-1H-imidazol-2-yl)benzamide] results in increased expression of DFFA mRNA (PMID 27188386)
- [NOG protein co-treated with Valproic Acid co-treated with the compound co-treated with 4-(5-benzo(1,3)dioxol-5-yl-4-pyridin-2-yl-1H-imidazol-2-yl)benzamide] results in increased expression of DGKE mRNA (PMID 27188386)
- [NOG protein co-treated with belinostat co-treated with the compound co-treated with 4-(5-benzo(1,3)dioxol-5-yl-4-pyridin-2-yl-1H-imidazol-2-yl)benzamide] results in decreased expression of DGKI mRNA (PMID 27188386)
- [NOG protein co-treated with mercuric bromide co-treated with the compound co-treated with 4-(5-benzo(1,3)dioxol-5-yl-4-pyridin-2-yl-1H-imidazol-2-yl)benzamide] results in decreased expression of DGKI mRNA (PMID 27188386)
- [NOG protein co-treated with p-Chloromercuribenzoic Acid co-treated with the compound co-treated with 4-(5-benzo(1,3)dioxol-5-yl-4-pyridin-2-yl-1H-imidazol-2-yl)benzamide] results in decreased expression of DGKI mRNA (PMID 27188386)
- [NOG protein co-treated with Phenylmercuric Acetate co-treated with the compound co-treated with 4-(5-benzo(1,3)dioxol-5-yl-4-pyridin-2-yl-1H-imidazol-2-yl)benzamide] results in decreased expression of DGKI mRNA (PMID 27188386)
- [NOG protein co-treated with entinostat co-treated with the compound co-treated with 4-(5-benzo(1,3)dioxol-5-yl-4-pyridin-2-yl-1H-imidazol-2-yl)benzamide] results in increased expression of DGKK mRNA (PMID 27188386)
- [NOG protein co-treated with Valproic Acid co-treated with the compound co-treated with 4-(5-benzo(1,3)dioxol-5-yl-4-pyridin-2-yl-1H-imidazol-2-yl)benzamide] results in increased expression of DGKK mRNA (PMID 27188386)
- [NOG protein co-treated with p-Chloromercuribenzoic Acid co-treated with the compound co-treated with 4-(5-benzo(1,3)dioxol-5-yl-4-pyridin-2-yl-1H-imidazol-2-yl)benzamide] results in decreased expression of DGKQ mRNA (PMID 27188386)
- [NOG protein co-treated with trichostatin A co-treated with the compound co-treated with 4-(5-benzo(1,3)dioxol-5-yl-4-pyridin-2-yl-1H-imidazol-2-yl)benzamide] results in decreased expression of DGKQ mRNA (PMID 27188386)
- [NOG protein co-treated with mercuric bromide co-treated with the compound co-treated with 4-(5-benzo(1,3)dioxol-5-yl-4-pyridin-2-yl-1H-imidazol-2-yl)benzamide] results in decreased expression of DHRS11 mRNA (PMID 27188386)
- [NOG protein co-treated with p-Chloromercuribenzoic Acid co-treated with the compound co-treated with 4-(5-benzo(1,3)dioxol-5-yl-4-pyridin-2-yl-1H-imidazol-2-yl)benzamide] results in decreased expression of DHRS11 mRNA (PMID 27188386)
- [NOG protein co-treated with Phenylmercuric Acetate co-treated with the compound co-treated with 4-(5-benzo(1,3)dioxol-5-yl-4-pyridin-2-yl-1H-imidazol-2-yl)benzamide] results in decreased expression of DHRS11 mRNA (PMID 27188386)
- [NOG protein co-treated with Phenylmercuric Acetate co-treated with the compound co-treated with 4-(5-benzo(1,3)dioxol-5-yl-4-pyridin-2-yl-1H-imidazol-2-yl)benzamide] results in decreased expression of DHRS12 mRNA (PMID 27188386)
- [NOG protein co-treated with Valproic Acid co-treated with the compound co-treated with 4-(5-benzo(1,3)dioxol-5-yl-4-pyridin-2-yl-1H-imidazol-2-yl)benzamide] results in decreased expression of DHRS12 mRNA (PMID 27188386)
- [NOG protein co-treated with belinostat co-treated with the compound co-treated with 4-(5-benzo(1,3)dioxol-5-yl-4-pyridin-2-yl-1H-imidazol-2-yl)benzamide] results in increased expression of DHRS2 mRNA (PMID 27188386)
- [NOG protein co-treated with entinostat co-treated with the compound co-treated with 4-(5-benzo(1,3)dioxol-5-yl-4-pyridin-2-yl-1H-imidazol-2-yl)benzamide] results in increased expression of DHRS2 mRNA (PMID 27188386)
- [NOG protein co-treated with p-Chloromercuribenzoic Acid co-treated with the compound co-treated with 4-(5-benzo(1,3)dioxol-5-yl-4-pyridin-2-yl-1H-imidazol-2-yl)benzamide] results in increased expression of DHRS2 mRNA (PMID 27188386)
- [NOG protein co-treated with Phenylmercuric Acetate co-treated with the compound co-treated with 4-(5-benzo(1,3)dioxol-5-yl-4-pyridin-2-yl-1H-imidazol-2-yl)benzamide] results in decreased expression of DHRS2 mRNA (PMID 27188386)
- [NOG protein co-treated with Valproic Acid co-treated with the compound co-treated with 4-(5-benzo(1,3)dioxol-5-yl-4-pyridin-2-yl-1H-imidazol-2-yl)benzamide] results in increased expression of DHRS2 mRNA (PMID 27188386)
- [NOG protein co-treated with entinostat co-treated with the compound co-treated with 4-(5-benzo(1,3)dioxol-5-yl-4-pyridin-2-yl-1H-imidazol-2-yl)benzamide] results in increased expression of DHRS3 mRNA (PMID 27188386)
- [NOG protein co-treated with Panobinostat co-treated with the compound co-treated with 4-(5-benzo(1,3)dioxol-5-yl-4-pyridin-2-yl-1H-imidazol-2-yl)benzamide] results in increased expression of DHRS3 mRNA (PMID 27188386)
- [NOG protein co-treated with Phenylmercuric Acetate co-treated with the compound co-treated with 4-(5-benzo(1,3)dioxol-5-yl-4-pyridin-2-yl-1H-imidazol-2-yl)benzamide] results in increased expression of DHRS3 mRNA (PMID 27188386)
- [NOG protein co-treated with Phenylmercuric Acetate co-treated with the compound co-treated with 4-(5-benzo(1,3)dioxol-5-yl-4-pyridin-2-yl-1H-imidazol-2-yl)benzamide] results in decreased expression of DHRS4-AS1 mRNA (PMID 27188386)
- [NOG protein co-treated with Phenylmercuric Acetate co-treated with the compound co-treated with 4-(5-benzo(1,3)dioxol-5-yl-4-pyridin-2-yl-1H-imidazol-2-yl)benzamide] results in increased expression of DHRS7 mRNA (PMID 27188386)
- [NOG protein co-treated with Valproic Acid co-treated with the compound co-treated with 4-(5-benzo(1,3)dioxol-5-yl-4-pyridin-2-yl-1H-imidazol-2-yl)benzamide] results in increased expression of DHRS7 mRNA (PMID 27188386)
- [NOG protein co-treated with Valproic Acid co-treated with the compound co-treated with 4-(5-benzo(1,3)dioxol-5-yl-4-pyridin-2-yl-1H-imidazol-2-yl)benzamide] results in decreased expression of DHRSX mRNA (PMID 27188386)
- [NOG protein co-treated with trichostatin A co-treated with the compound co-treated with 4-(5-benzo(1,3)dioxol-5-yl-4-pyridin-2-yl-1H-imidazol-2-yl)benzamide] results in increased expression of DHTKD1 mRNA (PMID 27188386)
- [NOG protein co-treated with p-Chloromercuribenzoic Acid co-treated with the compound co-treated with 4-(5-benzo(1,3)dioxol-5-yl-4-pyridin-2-yl-1H-imidazol-2-yl)benzamide] results in decreased expression of DHX30 mRNA (PMID 27188386)
- [NOG protein co-treated with trichostatin A co-treated with the compound co-treated with 4-(5-benzo(1,3)dioxol-5-yl-4-pyridin-2-yl-1H-imidazol-2-yl)benzamide] results in decreased expression of DHX30 mRNA (PMID 27188386)
- [NOG protein co-treated with Valproic Acid co-treated with the compound co-treated with 4-(5-benzo(1,3)dioxol-5-yl-4-pyridin-2-yl-1H-imidazol-2-yl)benzamide] results in decreased expression of DHX30 mRNA (PMID 27188386)
- [NOG protein co-treated with entinostat co-treated with the compound co-treated with 4-(5-benzo(1,3)dioxol-5-yl-4-pyridin-2-yl-1H-imidazol-2-yl)benzamide] results in increased expression of DHX58 mRNA (PMID 27188386)
- [NOG protein co-treated with trichostatin A co-treated with the compound co-treated with 4-(5-benzo(1,3)dioxol-5-yl-4-pyridin-2-yl-1H-imidazol-2-yl)benzamide] results in decreased expression of DHX9 mRNA (PMID 27188386)
- [NOG protein co-treated with trichostatin A co-treated with the compound co-treated with 4-(5-benzo(1,3)dioxol-5-yl-4-pyridin-2-yl-1H-imidazol-2-yl)benzamide] results in decreased expression of DIABLO mRNA (PMID 27188386)
- [NOG protein co-treated with belinostat co-treated with the compound co-treated with 4-(5-benzo(1,3)dioxol-5-yl-4-pyridin-2-yl-1H-imidazol-2-yl)benzamide] results in increased expression of DIAPH2 mRNA (PMID 27188386)
- [NOG protein co-treated with entinostat co-treated with the compound co-treated with 4-(5-benzo(1,3)dioxol-5-yl-4-pyridin-2-yl-1H-imidazol-2-yl)benzamide] results in increased expression of DIAPH2 mRNA (PMID 27188386)
- [NOG protein co-treated with Panobinostat co-treated with the compound co-treated with 4-(5-benzo(1,3)dioxol-5-yl-4-pyridin-2-yl-1H-imidazol-2-yl)benzamide] results in increased expression of DIAPH2 mRNA (PMID 27188386)
- [NOG protein co-treated with mercuric bromide co-treated with the compound co-treated with 4-(5-benzo(1,3)dioxol-5-yl-4-pyridin-2-yl-1H-imidazol-2-yl)benzamide] results in decreased expression of DICER1-AS1 mRNA (PMID 27188386)
- [NOG protein co-treated with Phenylmercuric Acetate co-treated with the compound co-treated with 4-(5-benzo(1,3)dioxol-5-yl-4-pyridin-2-yl-1H-imidazol-2-yl)benzamide] results in decreased expression of DICER1-AS1 mRNA (PMID 27188386)
- [NOG protein co-treated with Valproic Acid co-treated with the compound co-treated with 4-(5-benzo(1,3)dioxol-5-yl-4-pyridin-2-yl-1H-imidazol-2-yl)benzamide] results in decreased expression of DICER1-AS1 mRNA (PMID 27188386)
- [NOG protein co-treated with entinostat co-treated with the compound co-treated with 4-(5-benzo(1,3)dioxol-5-yl-4-pyridin-2-yl-1H-imidazol-2-yl)benzamide] results in decreased expression of DIDO1 mRNA (PMID 27188386)
- [NOG protein co-treated with Valproic Acid co-treated with the compound co-treated with 4-(5-benzo(1,3)dioxol-5-yl-4-pyridin-2-yl-1H-imidazol-2-yl)benzamide] results in decreased expression of DIDO1 mRNA (PMID 27188386)
- [NOG protein co-treated with Phenylmercuric Acetate co-treated with the compound co-treated with 4-(5-benzo(1,3)dioxol-5-yl-4-pyridin-2-yl-1H-imidazol-2-yl)benzamide] results in increased expression of DIO2 mRNA (PMID 27188386)
- [NOG protein co-treated with entinostat co-treated with the compound co-treated with 4-(5-benzo(1,3)dioxol-5-yl-4-pyridin-2-yl-1H-imidazol-2-yl)benzamide] results in decreased expression of DIO3 mRNA (PMID 27188386)
- [NOG protein co-treated with p-Chloromercuribenzoic Acid co-treated with the compound co-treated with 4-(5-benzo(1,3)dioxol-5-yl-4-pyridin-2-yl-1H-imidazol-2-yl)benzamide] results in decreased expression of DIO3OS mRNA (PMID 27188386)
- [NOG protein co-treated with trichostatin A co-treated with the compound co-treated with 4-(5-benzo(1,3)dioxol-5-yl-4-pyridin-2-yl-1H-imidazol-2-yl)benzamide] results in decreased expression of DIPK1A mRNA (PMID 27188386)
- [NOG protein co-treated with entinostat co-treated with the compound co-treated with 4-(5-benzo(1,3)dioxol-5-yl-4-pyridin-2-yl-1H-imidazol-2-yl)benzamide] results in decreased expression of DIPK1C mRNA (PMID 27188386)
- [NOG protein co-treated with mercuric bromide co-treated with the compound co-treated with 4-(5-benzo(1,3)dioxol-5-yl-4-pyridin-2-yl-1H-imidazol-2-yl)benzamide] results in decreased expression of DIPK1C mRNA (PMID 27188386)
- [NOG protein co-treated with Panobinostat co-treated with the compound co-treated with 4-(5-benzo(1,3)dioxol-5-yl-4-pyridin-2-yl-1H-imidazol-2-yl)benzamide] results in decreased expression of DIPK1C mRNA (PMID 27188386)
- [NOG protein co-treated with Phenylmercuric Acetate co-treated with the compound co-treated with 4-(5-benzo(1,3)dioxol-5-yl-4-pyridin-2-yl-1H-imidazol-2-yl)benzamide] results in decreased expression of DIPK1C mRNA (PMID 27188386)
- [NOG protein co-treated with Valproic Acid co-treated with the compound co-treated with 4-(5-benzo(1,3)dioxol-5-yl-4-pyridin-2-yl-1H-imidazol-2-yl)benzamide] results in decreased expression of DIPK1C mRNA (PMID 27188386)
- [NOG protein co-treated with Vorinostat co-treated with the compound co-treated with 4-(5-benzo(1,3)dioxol-5-yl-4-pyridin-2-yl-1H-imidazol-2-yl)benzamide] results in decreased expression of DIPK2A mRNA (PMID 27188386)
- [NOG protein co-treated with Phenylmercuric Acetate co-treated with the compound co-treated with 4-(5-benzo(1,3)dioxol-5-yl-4-pyridin-2-yl-1H-imidazol-2-yl)benzamide] results in increased expression of DIRAS2 mRNA (PMID 27188386)
- [NOG protein co-treated with Phenylmercuric Acetate co-treated with the compound co-treated with 4-(5-benzo(1,3)dioxol-5-yl-4-pyridin-2-yl-1H-imidazol-2-yl)benzamide] results in increased expression of DIRAS3 mRNA (PMID 27188386)
- [NOG protein co-treated with Valproic Acid co-treated with the compound co-treated with 4-(5-benzo(1,3)dioxol-5-yl-4-pyridin-2-yl-1H-imidazol-2-yl)benzamide] results in increased expression of DIRAS3 mRNA (PMID 27188386)
- [NOG protein co-treated with entinostat co-treated with the compound co-treated with 4-(5-benzo(1,3)dioxol-5-yl-4-pyridin-2-yl-1H-imidazol-2-yl)benzamide] results in decreased expression of DIS3 mRNA (PMID 27188386)
- [NOG protein co-treated with trichostatin A co-treated with the compound co-treated with 4-(5-benzo(1,3)dioxol-5-yl-4-pyridin-2-yl-1H-imidazol-2-yl)benzamide] results in increased expression of DISP1 mRNA (PMID 27188386)
- [NOG protein co-treated with Valproic Acid co-treated with the compound co-treated with 4-(5-benzo(1,3)dioxol-5-yl-4-pyridin-2-yl-1H-imidazol-2-yl)benzamide] results in increased expression of DISP1 mRNA (PMID 27188386)
- [NOG protein co-treated with methylmercuric chloride co-treated with the compound co-treated with 4-(5-benzo(1,3)dioxol-5-yl-4-pyridin-2-yl-1H-imidazol-2-yl)benzamide] results in increased expression of DKK1 mRNA (PMID 27188386)
- [NOG protein co-treated with Phenylmercuric Acetate co-treated with the compound co-treated with 4-(5-benzo(1,3)dioxol-5-yl-4-pyridin-2-yl-1H-imidazol-2-yl)benzamide] results in decreased expression of DKK1 mRNA (PMID 27188386)
- [NOG protein co-treated with Valproic Acid co-treated with the compound co-treated with 4-(5-benzo(1,3)dioxol-5-yl-4-pyridin-2-yl-1H-imidazol-2-yl)benzamide] results in decreased expression of DKK1 mRNA (PMID 27188386)
- [NOG protein co-treated with Phenylmercuric Acetate co-treated with the compound co-treated with 4-(5-benzo(1,3)dioxol-5-yl-4-pyridin-2-yl-1H-imidazol-2-yl)benzamide] results in increased expression of DKK2 mRNA (PMID 27188386)
- [NOG protein co-treated with Phenylmercuric Acetate co-treated with the compound co-treated with 4-(5-benzo(1,3)dioxol-5-yl-4-pyridin-2-yl-1H-imidazol-2-yl)benzamide] results in increased expression of DKK3 mRNA (PMID 27188386)
- [NOG protein co-treated with Valproic Acid co-treated with the compound co-treated with 4-(5-benzo(1,3)dioxol-5-yl-4-pyridin-2-yl-1H-imidazol-2-yl)benzamide] results in increased expression of DKK3 mRNA (PMID 27188386)
- [NOG protein co-treated with methylmercuric chloride co-treated with the compound co-treated with 4-(5-benzo(1,3)dioxol-5-yl-4-pyridin-2-yl-1H-imidazol-2-yl)benzamide] results in increased expression of DLAT mRNA (PMID 27188386)
- [NOG protein co-treated with mercuric bromide co-treated with the compound co-treated with 4-(5-benzo(1,3)dioxol-5-yl-4-pyridin-2-yl-1H-imidazol-2-yl)benzamide] results in increased expression of DLC1 mRNA (PMID 27188386)
- [NOG protein co-treated with Panobinostat co-treated with the compound co-treated with 4-(5-benzo(1,3)dioxol-5-yl-4-pyridin-2-yl-1H-imidazol-2-yl)benzamide] results in increased expression of DLC1 mRNA (PMID 27188386)
- [NOG protein co-treated with Phenylmercuric Acetate co-treated with the compound co-treated with 4-(5-benzo(1,3)dioxol-5-yl-4-pyridin-2-yl-1H-imidazol-2-yl)benzamide] results in increased expression of DLC1 mRNA (PMID 27188386)
- [NOG protein co-treated with trichostatin A co-treated with the compound co-treated with 4-(5-benzo(1,3)dioxol-5-yl-4-pyridin-2-yl-1H-imidazol-2-yl)benzamide] results in increased expression of DLC1 mRNA (PMID 27188386)
- [NOG protein co-treated with Valproic Acid co-treated with the compound co-treated with 4-(5-benzo(1,3)dioxol-5-yl-4-pyridin-2-yl-1H-imidazol-2-yl)benzamide] results in increased expression of DLC1 mRNA (PMID 27188386)

Compound: dorsomorphin (MeSH C516138)
